ADH7: pathway-derived functional interactions
Reactome functional interaction network. Organism: Homo sapiens.

- ADH7 is acted on by [expression control] CEBPA.